SDR9C7 (Homo sapiens): relations recorded in Comparative Toxicogenomics Database
Pathway Commons computed the links between genes from records about chemicals. Many just mean that two genes share a chemical or a treatment in the cited papers.

SDR9C7 is affected by Arsenic [PMID 32525701]; CGP 52608 [PMID 28238834]; Lactic Acid [PMID 30851411]; N(alpha)-methyl-L-tryptophan [PMID 31054353]; arsenite(3-) [PMID 32076005]; benzo[a]pyrene [PMID 27901495]; benzo[e]pyrene [PMID 30157460]; hydroquinone [PMID 31256213]; iron dichloride [PMID 35984750]; lead(0) [PMID 31636367]; methapyrilene [PMID 30157460]; paracetamol [PMID 26690555].
SDR9C7 is in a complex with RORA.